# entinostat
Type: synthetic organic, approved drug

Targets:
1. histone deacetylase 1 [HDAC1] (inhibitor, inhibition; pKi 7.7; human; PMID 20139990)
2. histone deacetylase 1 [HDAC1] (inhibitor, inhibition; pEC50 6.7; human; PMID 17868033)
3. histone deacetylase 2 [HDAC2] (inhibitor, inhibition; pKi 7.2; human; PMID 20139990)
4. histone deacetylase 2 [HDAC2] (inhibitor, inhibition; pEC50 5.9; human; PMID 17868033)
5. histone deacetylase 3 [HDAC3] (inhibitor, inhibition; pKi 6.4; human; PMID 20139990)
6. histone deacetylase 3 [HDAC3] (inhibitor, inhibition; pEC50 5.6; human; PMID 17868033)
7. histone deacetylase 9 [HDAC9] (inhibitor, inhibition; pEC50 6.3; human; PMID 17868033)